MNXR175795: RXN-10661.c

Reaction: O-[S-(2E,9Z-hexadecadienoylpantetheine)-4'-phosphoryl]-L-serine residue (MNXM13134) + H(+) (MNXM1) + NADPH (MNXM738702) = O-(S-9Z-hexadecenoylpantetheine-4'-phosphoryl)-L-serine residue (MNXM5881) + NADP(+) (MNXM5)
Mass and charge balanced.
Compounds:
- O-[S-(2E,9Z-hexadecadienoylpantetheine)-4'-phosphoryl]-L-serine residue (MNXM13134; chebi:138403), C30H51N3O9PS*2, charge -1, SMILES [*]N[C@@H](COP(=O)([O-])OCC(C)(C)[C@@H](O)C(=O)NCCC(=O)NCCSC(=O)/C=C/CCCCC/C=C\CCCCCC)C([*])=O
- H(+) (MNXM1; mnx:PROTON), H, charge 1, SMILES [H+]
- NADPH (MNXM738702; chebi:57783), C21H26N7O17P3, charge -4, SMILES NC(=O)C1=CN([C@@H]2O[C@H](COP(=O)([O-])OP(=O)([O-])OC[C@H]3O[C@@H](N4C=NC5=C4N=CN=C5N)[C@H](OP(=O)([O-])[O-])[C@@H]3O)[C@@H](O)[C@H]2O)C=CC1
- O-(S-9Z-hexadecenoylpantetheine-4'-phosphoryl)-L-serine residue (MNXM5881; chebi:83989), C30H53N3O9PS*2, charge -1, SMILES [*]N[C@@H](COP(=O)([O-])OCC(C)(C)[C@@H](O)C(=O)NCCC(=O)NCCSC(=O)CCCCCCC/C=C\CCCCCC)C([*])=O
- NADP(+) (MNXM5; chebi:58349), C21H25N7O17P3, charge -3, SMILES NC(=O)C1=CC=C[N+]([C@@H]2O[C@H](COP(=O)([O-])OP(=O)([O-])OC[C@H]3O[C@@H](N4C=NC5=C4N=CN=C5N)[C@H](OP(=O)([O-])[O-])[C@@H]3O)[C@@H](O)[C@H]2O)=C1
EC numbers: 1.3.1.10 (enoyl-[acyl-carrier-protein] reductase (NADPH, Si-specific))

The same reaction in each source database:
- ModelSEED rxn21015 (RXN-10661.c): NADPH + 3 H+ + Trans-D3-cis-D9-hexadecenoyl-ACPs = NADP + Palmitoleoyl-ACPs
- ModelSEED rxn38298 (RXN-10661.d): NADPH + 3 H+ + Trans-D3-cis-D9-hexadecenoyl-ACPs = NADP + Palmitoleoyl-ACPs
